enabled by SET4 Scer
Organism: Saccharomyces cerevisiae S288C
Type: Gene Ontology causal activity model

Activities:
1. activity of SET4 [mutant phenotype: PMID 30082318]
   is causally upstream of or within step 2 (regulation of cellular response to oxidative stress) [mutant phenotype: PMID 30082318]
2. regulation of cellular response to oxidative stress
   occurs in: chromatin [PMID 30082318]
3. activity of SET4 [direct assay: PMID 34625508]
   is causally upstream of or within step 4 (chromatin remodeling) [direct assay: PMID 34625508]
4. chromatin remodeling
   occurs in: chromosome, subtelomeric region [PMID 34625508]

Gene products: SET4